Pathway figure: Major metabolic pathway of amitriptyline and nortriptyline
Paper: Clinical Pharmacogenetics Implementation Consortium Guideline for CYP2D6 and CYP2C19 Genotypes and Dosing of Tricyclic Antidepressants. J K Hicks, et al. Clin Pharmacol Ther. 2013 May;93(5):402-408. PMC3689226, F1
